MNXR118673: reaction in the MetaNetX namespace

Reaction: D-galactose = aldehydo-D-galactose
Mass and charge balanced.
Compounds:
- D-galactose (MNXM1108176; chebi:4139), C6H12O6, charge 0, SMILES OC[C@H]1OC(O)[C@H](O)[C@@H](O)[C@H]1O
- aldehydo-D-galactose (MNXM162496; chebi:17118), C6H12O6, charge 0, SMILES O=C[C@H](O)[C@@H](O)[C@@H](O)[C@H](O)CO

The same reaction in each source database:
- MetaCyc RXN-14409: aldehydo-D-galactose <=> D-galactopyranose
